Text mining of the figure suggests these Homo sapiens genes: TLR4, HMGB1, STAT3, JAK2, MMP1

Caption: Regulatory effect on bone cells through the immune pathway. Created in BioRender. Li, T. (2026) https://BioRender.com/n26j6lp (accessed on 24 March 2026). (↓ means decrease)
Paper: Research Progress on the Immunomodulatory Effects by Dang Gui (Radix Angelica sinensis) and Its Active Chemical Components. Tong Li, et al. Molecules. 2026 Apr;31(7). PMC13074647, F11
Pathway figure: Regulatory effect on bone cells through the immune pathway
